yeast_PMID26359986
Organism: Saccharomyces cerevisiae S288C
Type: Gene Ontology causal activity model

Other statements:
- ARC1 (located in cytoplasmic stress granule (existence overlaps cellular response to heat)) [direct assay: PMID 26359986]
- ETT1 (located in nucleus) [direct assay: PMID 26359986]
- FPR3 (located in nucleus) [direct assay: PMID 26359986]
- GBP2 (located in nucleus) [direct assay: PMID 26359986]
- GUS1 (located in cytoplasmic stress granule (existence overlaps cellular response to heat)) [direct assay: PMID 26359986]
- MES1 (located in cytoplasmic stress granule (existence overlaps cellular response to heat)) [direct assay: PMID 26359986]
- OLA1 (located in cytoplasmic stress granule (existence overlaps cellular response to heat)) [direct assay: PMID 26359986]

Gene products: ARC1, ETT1, FPR3, GBP2, GUS1, MES1, OLA1